Caption: The plastoquinone and α-tocopherol biosynthetic pathway in higher plants. For clarity, not all biosynthetic steps are shown and only the HPPDase reaction is shown in detail. The CO2 lost and molecular oxygen introduced by HPPDase are indicated with a larger font and asterisks, respectively. The conjugated rings of HPP and HGA are numbered to indicate rearrangement of the side chain. The locations of the pds1 and pds2 mutations in the pathway are indicated.
Paper: Complementation of the Arabidopsis pds1 Mutation with  the Gene Encoding p-Hydroxyphenylpyruvate Dioxygenase. Susan R. Norris, et al. Plant Physiol. 1998 Aug;117(4):1317-1323. PMC34895, Figure 1
Pathway figure: The plastoquinone and Alpha-tocopherol biosynthetic  pathway in higher plants
